(Gal)1 (GalNAc)1 (Neu5Ac)1 (S)1 (Ser)1
KEGG glycan G12308

Properties:
* Mass: 736.7 (Ser)
* Composition: (Gal)1 (GalNAc)1 (Neu5Ac)1 (S)1 (Ser)1

Cross-references:
* CCSD
* GlyTouCan: G32167RW
* JCGGDB: JCGG-STR025486
